Heterotrimeric GPCR signaling pathway (through G alpha q, PLC beta and ERK cascade) ( GPCR signaling (G alpha q) ) (part 14 of 14)
Source: INOH, through Pathway Commons. Organism: Homo sapiens.
Pathway Commons derived these pairs by rule from the database's reactions. Any PMIDs belong to those reactions, and may not test the pair. Where INOH names a whole class, such as kinases, every member is listed, tested or not.

Network:
Found in complexes with one another: GRM7, PRLH [PMID 14734786].
Found in complexes with one another: GRM7, PYY [PMID 14734786].
Found in complexes with one another: GRM7, SCT [PMID 14734786].
Found in complexes with one another: GRM7, SHH [PMID 14734786].
Found in complexes with one another: GRM7, SST [PMID 14734786].
Found in complexes with one another: GRM7, TAC1 [PMID 14734786].
Found in complexes with one another: GRM7, TAC3 [PMID 14734786].
Found in complexes with one another: GRM7, TGFA [PMID 14734786].
Found in complexes with one another: GRM7, TGFB1 [PMID 14734786].
Found in complexes with one another: GRM7, TGFB2 [PMID 14734786].
Found in complexes with one another: GRM7, TGFB3 [PMID 14734786].
Found in complexes with one another: GRM7, THPO [PMID 14734786].
Found in complexes with one another: GRM7, TNF [PMID 14734786].
Found in complexes with one another: GRM7, TNFSF10 [PMID 14734786].
Found in complexes with one another: GRM7, TRH [PMID 14734786].
Found in complexes with one another: GRM7, TSHB [PMID 14734786].
Found in complexes with one another: GRM7, TXLNA [PMID 14734786].
Found in complexes with one another: GRM7, VEGFA [PMID 14734786].
Found in complexes with one another: GRM7, VEGFB [PMID 14734786].
Found in complexes with one another: GRM7, VEGFC [PMID 14734786].
Found in complexes with one another: GRM7, VEGFD [PMID 14734786].
Found in complexes with one another: GRM7, VIP [PMID 14734786].
Found in complexes with one another: GRM7, WNT1 [PMID 14734786].
Found in complexes with one another: GRM7, WNT10A [PMID 14734786].
Found in complexes with one another: GRM7, WNT10B [PMID 14734786].
Found in complexes with one another: GRM7, WNT11 [PMID 14734786].
Found in complexes with one another: GRM7, WNT16 [PMID 14734786].
Found in complexes with one another: GRM7, WNT2 [PMID 14734786].
Found in complexes with one another: GRM7, WNT2B [PMID 14734786].
Found in complexes with one another: GRM7, WNT3 [PMID 14734786].
Found in complexes with one another: GRM7, WNT3A [PMID 14734786].
Found in complexes with one another: GRM7, WNT4 [PMID 14734786].
Found in complexes with one another: GRM7, WNT5A [PMID 14734786].
Found in complexes with one another: GRM7, WNT5B [PMID 14734786].
Found in complexes with one another: GRM7, WNT6 [PMID 14734786].
Found in complexes with one another: GRM7, WNT7A [PMID 14734786].
Found in complexes with one another: GRM7, WNT7B [PMID 14734786].
Found in complexes with one another: GRM7, WNT8A [PMID 14734786].
Found in complexes with one another: GRM7, WNT8B [PMID 14734786].
Found in complexes with one another: GRM7, WNT9A [PMID 14734786].
Found in complexes with one another: GRM7, WNT9B [PMID 14734786].
Found in complexes with one another: GNAQ, GNB3, GNGT2, GRM8 [PMID 14734786].
Found in complexes with one another: GNB5, GRM8 [PMID 14734786].
Found in complexes with one another: AGT, GRM8 [PMID 14734786].
Found in complexes with one another: AREG, GRM8 [PMID 14734786].
Found in complexes with one another: AVP, GRM8 [PMID 14734786].
Found in complexes with one another: BDNF, GRM8 [PMID 14734786].
Found in complexes with one another: BMP10, GRM8 [PMID 14734786].
Found in complexes with one another: BMP15, GRM8 [PMID 14734786].
Found in complexes with one another: BMP2, GRM8 [PMID 14734786].
Found in complexes with one another: BMP3, GRM8 [PMID 14734786].
Found in complexes with one another: BMP4, GRM8 [PMID 14734786].
Found in complexes with one another: BMP5, GRM8 [PMID 14734786].
Found in complexes with one another: BMP6, GRM8 [PMID 14734786].
Found in complexes with one another: BMP7, GRM8 [PMID 14734786].
Found in complexes with one another: BMP8B, GRM8 [PMID 14734786].
Found in complexes with one another: BTC, GRM8 [PMID 14734786].
Found in complexes with one another: CALCA, GRM8 [PMID 14734786].
Found in complexes with one another: CALCB, GRM8 [PMID 14734786].
Found in complexes with one another: CCK, GRM8 [PMID 14734786].
Found in complexes with one another: CD40LG, GRM8 [PMID 14734786].
Found in complexes with one another: CD80, GRM8 [PMID 14734786].
Found in complexes with one another: CD86, GRM8 [PMID 14734786].
Found in complexes with one another: CGA, GRM8 [PMID 14734786].
Found in complexes with one another: CRH, GRM8 [PMID 14734786].
Found in complexes with one another: CSF2, GRM8 [PMID 14734786].
Found in complexes with one another: CSF3, GRM8 [PMID 14734786].
Found in complexes with one another: CXCL8, GRM8 [PMID 14734786].
Found in complexes with one another: DBI, GRM8 [PMID 14734786].
Found in complexes with one another: DHH, GRM8 [PMID 14734786].
Found in complexes with one another: DLL1, GRM8 [PMID 14734786].
Found in complexes with one another: DLL3, GRM8 [PMID 14734786].
Found in complexes with one another: DLL4, GRM8 [PMID 14734786].
Found in complexes with one another: EDN1, GRM8 [PMID 14734786].
Found in complexes with one another: EDN2, GRM8 [PMID 14734786].
Found in complexes with one another: EDN3, GRM8 [PMID 14734786].
Found in complexes with one another: EGF, GRM8 [PMID 14734786].
Found in complexes with one another: EPO, GRM8 [PMID 14734786].
Found in complexes with one another: EREG, GRM8 [PMID 14734786].
Found in complexes with one another: FASLG, GRM8 [PMID 14734786].
Found in complexes with one another: FGF1, GRM8 [PMID 14734786].
Found in complexes with one another: FGF10, GRM8 [PMID 14734786].
Found in complexes with one another: FGF11, GRM8 [PMID 14734786].
Found in complexes with one another: FGF13, GRM8 [PMID 14734786].
Found in complexes with one another: FGF14, GRM8 [PMID 14734786].
Found in complexes with one another: FGF16, GRM8 [PMID 14734786].
Found in complexes with one another: FGF17, GRM8 [PMID 14734786].
Found in complexes with one another: FGF18, GRM8 [PMID 14734786].
Found in complexes with one another: FGF19, GRM8 [PMID 14734786].
Found in complexes with one another: FGF2, GRM8 [PMID 14734786].
Found in complexes with one another: FGF20, GRM8 [PMID 14734786].
Found in complexes with one another: FGF21, GRM8 [PMID 14734786].
Found in complexes with one another: FGF22, GRM8 [PMID 14734786].
Found in complexes with one another: FGF23, GRM8 [PMID 14734786].
Found in complexes with one another: FGF3, GRM8 [PMID 14734786].
Found in complexes with one another: FGF4, GRM8 [PMID 14734786].
Found in complexes with one another: FGF5, GRM8 [PMID 14734786].
Found in complexes with one another: FGF6, GRM8 [PMID 14734786].
Found in complexes with one another: FGF7, GRM8 [PMID 14734786].
Found in complexes with one another: FGF8, GRM8 [PMID 14734786].
Found in complexes with one another: FGF9, GRM8 [PMID 14734786].
Found in complexes with one another: FSHB, GRM8 [PMID 14734786].
Found in complexes with one another: GAL, GRM8 [PMID 14734786].
Found in complexes with one another: GAST, GRM8 [PMID 14734786].
Found in complexes with one another: GCG, GRM8 [PMID 14734786].
Found in complexes with one another: GDF10, GRM8 [PMID 14734786].
Found in complexes with one another: GDF11, GRM8 [PMID 14734786].
Found in complexes with one another: GDF2, GRM8 [PMID 14734786].
Found in complexes with one another: GDF3, GRM8 [PMID 14734786].
Found in complexes with one another: GDF5, GRM8 [PMID 14734786].
Found in complexes with one another: GDF6, GRM8 [PMID 14734786].
Found in complexes with one another: GDF7, GRM8 [PMID 14734786].
Found in complexes with one another: GDF9, GRM8 [PMID 14734786].
Found in complexes with one another: GDNF, GRM8 [PMID 14734786].
Found in complexes with one another: GH1, GRM8 [PMID 14734786].
Found in complexes with one another: GHRH, GRM8 [PMID 14734786].
Found in complexes with one another: GIP, GRM8 [PMID 14734786].
Found in complexes with one another: GNRH1, GRM8 [PMID 14734786].
Found in complexes with one another: GRM8, GRP [PMID 14734786].
Found in complexes with one another: GRM8, HBEGF [PMID 14734786].
Found in complexes with one another: GRM8, HGF [PMID 14734786].
Found in complexes with one another: GRM8, IFNA1 [PMID 14734786].
Found in complexes with one another: GRM8, IFNA10 [PMID 14734786].
Found in complexes with one another: GRM8, IFNA13 [PMID 14734786].
Found in complexes with one another: GRM8, IFNA14 [PMID 14734786].
Found in complexes with one another: GRM8, IFNA16 [PMID 14734786].
Found in complexes with one another: GRM8, IFNA17 [PMID 14734786].
Found in complexes with one another: GRM8, IFNA2 [PMID 14734786].
Found in complexes with one another: GRM8, IFNA21 [PMID 14734786].
Found in complexes with one another: GRM8, IFNA4 [PMID 14734786].
Found in complexes with one another: GRM8, IFNA5 [PMID 14734786].
Found in complexes with one another: GRM8, IFNA6 [PMID 14734786].
Found in complexes with one another: GRM8, IFNA7 [PMID 14734786].
Found in complexes with one another: GRM8, IFNA8 [PMID 14734786].
Found in complexes with one another: GRM8, IFNB1 [PMID 14734786].
Found in complexes with one another: GRM8, IFNG [PMID 14734786].
Found in complexes with one another: GRM8, IFNW1 [PMID 14734786].
Found in complexes with one another: GRM8, IGF1 [PMID 14734786].
Found in complexes with one another: GRM8, IGF2 [PMID 14734786].
Found in complexes with one another: GRM8, IHH [PMID 14734786].
Found in complexes with one another: GRM8, IL10 [PMID 14734786].
Found in complexes with one another: GRM8, IL11 [PMID 14734786].
Found in complexes with one another: GRM8, IL12A [PMID 14734786].
Found in complexes with one another: GRM8, IL12B [PMID 14734786].
Found in complexes with one another: GRM8, IL13 [PMID 14734786].
Found in complexes with one another: GRM8, IL15 [PMID 14734786].
Found in complexes with one another: GRM8, IL16 [PMID 14734786].
Found in complexes with one another: GRM8, IL17A [PMID 14734786].
Found in complexes with one another: GRM8, IL18 [PMID 14734786].
Found in complexes with one another: GRM8, IL1A [PMID 14734786].
Found in complexes with one another: GRM8, IL1B [PMID 14734786].
Found in complexes with one another: GRM8, IL3 [PMID 14734786].
Found in complexes with one another: GRM8, IL4 [PMID 14734786].
Found in complexes with one another: GRM8, IL5 [PMID 14734786].
Found in complexes with one another: GRM8, IL6 [PMID 14734786].
Found in complexes with one another: GRM8, IL7 [PMID 14734786].
Found in complexes with one another: GRM8, IL9 [PMID 14734786].
Found in complexes with one another: GRM8, INHA [PMID 14734786].
Found in complexes with one another: GRM8, INHBA [PMID 14734786].
Found in complexes with one another: GRM8, INHBB [PMID 14734786].
Found in complexes with one another: GRM8, INHBC [PMID 14734786].
Found in complexes with one another: GRM8, INHBE [PMID 14734786].
Found in complexes with one another: GRM8, INS [PMID 14734786].
Found in complexes with one another: GRM8, JAG1 [PMID 14734786].
Found in complexes with one another: GRM8, JAG2 [PMID 14734786].
Found in complexes with one another: GRM8, KITLG [PMID 14734786].
Found in complexes with one another: GRM8, KNG1 [PMID 14734786].
Found in complexes with one another: GRM8, LEP [PMID 14734786].
Found in complexes with one another: GRM8, LHB [PMID 14734786].
Found in complexes with one another: GRM8, LIF [PMID 14734786].
Found in complexes with one another: GRM8, LTA [PMID 14734786].
Found in complexes with one another: GRM8, MLN [PMID 14734786].
Found in complexes with one another: GRM8, MSTN [PMID 14734786].
Found in complexes with one another: GRM8, NDP [PMID 14734786].
Found in complexes with one another: GRM8, NGF [PMID 14734786].
Found in complexes with one another: GRM8, NODAL [PMID 14734786].
Found in complexes with one another: GRM8, NPPA [PMID 14734786].
Found in complexes with one another: GRM8, NPY [PMID 14734786].
Found in complexes with one another: GRM8, NRG1 [PMID 14734786].
Found in complexes with one another: GRM8, NRG2 [PMID 14734786].
Found in complexes with one another: GRM8, NRG3 [PMID 14734786].
Found in complexes with one another: GRM8, NRG4 [PMID 14734786].
Found in complexes with one another: GRM8, NTF3 [PMID 14734786].
Found in complexes with one another: GRM8, NTF4 [PMID 14734786].
Found in complexes with one another: GRM8, OXT [PMID 14734786].
Found in complexes with one another: GRM8, PDGFA [PMID 14734786].
Found in complexes with one another: GRM8, PDGFB [PMID 14734786].
Found in complexes with one another: GRM8, POMC [PMID 14734786].
Found in complexes with one another: GRM8, PPY [PMID 14734786].
Found in complexes with one another: GRM8, PRL [PMID 14734786].
Found in complexes with one another: GRM8, PRLH [PMID 14734786].
Found in complexes with one another: GRM8, PYY [PMID 14734786].
Found in complexes with one another: GRM8, SCT [PMID 14734786].
Found in complexes with one another: GRM8, SHH [PMID 14734786].
Found in complexes with one another: GRM8, SST [PMID 14734786].
Found in complexes with one another: GRM8, TAC1 [PMID 14734786].
Found in complexes with one another: GRM8, TAC3 [PMID 14734786].
Found in complexes with one another: GRM8, TGFA [PMID 14734786].
Found in complexes with one another: GRM8, TGFB1 [PMID 14734786].
Found in complexes with one another: GRM8, TGFB2 [PMID 14734786].
Found in complexes with one another: GRM8, TGFB3 [PMID 14734786].
Found in complexes with one another: GRM8, THPO [PMID 14734786].
Found in complexes with one another: GRM8, TNF [PMID 14734786].
Found in complexes with one another: GRM8, TNFSF10 [PMID 14734786].
Found in complexes with one another: GRM8, TRH [PMID 14734786].
Found in complexes with one another: GRM8, TSHB [PMID 14734786].
Found in complexes with one another: GRM8, TXLNA [PMID 14734786].
Found in complexes with one another: GRM8, VEGFA [PMID 14734786].
Found in complexes with one another: GRM8, VEGFB [PMID 14734786].
Found in complexes with one another: GRM8, VEGFC [PMID 14734786].
Found in complexes with one another: GRM8, VEGFD [PMID 14734786].
Found in complexes with one another: GRM8, VIP [PMID 14734786].
Found in complexes with one another: GRM8, WNT1 [PMID 14734786].
Found in complexes with one another: GRM8, WNT10A [PMID 14734786].
Found in complexes with one another: GRM8, WNT10B [PMID 14734786].
Found in complexes with one another: GRM8, WNT11 [PMID 14734786].
Found in complexes with one another: GRM8, WNT16 [PMID 14734786].
Found in complexes with one another: GRM8, WNT2 [PMID 14734786].
Found in complexes with one another: GRM8, WNT2B [PMID 14734786].
Found in complexes with one another: GRM8, WNT3 [PMID 14734786].
Found in complexes with one another: GRM8, WNT3A [PMID 14734786].
Found in complexes with one another: GRM8, WNT4 [PMID 14734786].
Found in complexes with one another: GRM8, WNT5A [PMID 14734786].
Found in complexes with one another: GRM8, WNT5B [PMID 14734786].
Found in complexes with one another: GRM8, WNT6 [PMID 14734786].
Found in complexes with one another: GRM8, WNT7A [PMID 14734786].
Found in complexes with one another: GRM8, WNT7B [PMID 14734786].
Found in complexes with one another: GRM8, WNT8A [PMID 14734786].
Found in complexes with one another: GRM8, WNT8B [PMID 14734786].
Found in complexes with one another: GRM8, WNT9A [PMID 14734786].
Found in complexes with one another: GRM8, WNT9B [PMID 14734786].
Found in complexes with one another: GNAQ, GNB3, GNGT2, SMO [PMID 14734786].
Found in complexes with one another: GNB5, SMO [PMID 14734786].
Found in complexes with one another: AGT, SMO [PMID 14734786].
Found in complexes with one another: AREG, SMO [PMID 14734786].
Found in complexes with one another: AVP, SMO [PMID 14734786].
Found in complexes with one another: BDNF, SMO [PMID 14734786].
Found in complexes with one another: BMP10, SMO [PMID 14734786].
Found in complexes with one another: BMP15, SMO [PMID 14734786].
Found in complexes with one another: BMP2, SMO [PMID 14734786].
Found in complexes with one another: BMP3, SMO [PMID 14734786].
Found in complexes with one another: BMP4, SMO [PMID 14734786].
Found in complexes with one another: BMP5, SMO [PMID 14734786].
Found in complexes with one another: BMP6, SMO [PMID 14734786].
Found in complexes with one another: BMP7, SMO [PMID 14734786].
Found in complexes with one another: BMP8B, SMO [PMID 14734786].
Found in complexes with one another: BTC, SMO [PMID 14734786].
Found in complexes with one another: CALCA, SMO [PMID 14734786].
Found in complexes with one another: CALCB, SMO [PMID 14734786].
Found in complexes with one another: CCK, SMO [PMID 14734786].
Found in complexes with one another: CD40LG, SMO [PMID 14734786].
Found in complexes with one another: CD80, SMO [PMID 14734786].
Found in complexes with one another: CD86, SMO [PMID 14734786].
Found in complexes with one another: CGA, SMO [PMID 14734786].
Found in complexes with one another: CRH, SMO [PMID 14734786].
Found in complexes with one another: CSF2, SMO [PMID 14734786].
Found in complexes with one another: CSF3, SMO [PMID 14734786].
Found in complexes with one another: CXCL8, SMO [PMID 14734786].
Found in complexes with one another: DBI, SMO [PMID 14734786].
Found in complexes with one another: DHH, SMO [PMID 14734786].
Found in complexes with one another: DLL1, SMO [PMID 14734786].
Found in complexes with one another: DLL3, SMO [PMID 14734786].
Found in complexes with one another: DLL4, SMO [PMID 14734786].
Found in complexes with one another: EDN1, SMO [PMID 14734786].
Found in complexes with one another: EDN2, SMO [PMID 14734786].
Found in complexes with one another: EDN3, SMO [PMID 14734786].
Found in complexes with one another: EGF, SMO [PMID 14734786].
Found in complexes with one another: EPO, SMO [PMID 14734786].
Found in complexes with one another: EREG, SMO [PMID 14734786].
Found in complexes with one another: FASLG, SMO [PMID 14734786].
Found in complexes with one another: FGF1, SMO [PMID 14734786].
Found in complexes with one another: FGF10, SMO [PMID 14734786].
Found in complexes with one another: FGF11, SMO [PMID 14734786].
Found in complexes with one another: FGF13, SMO [PMID 14734786].
Found in complexes with one another: FGF14, SMO [PMID 14734786].
Found in complexes with one another: FGF16, SMO [PMID 14734786].
Found in complexes with one another: FGF17, SMO [PMID 14734786].
Found in complexes with one another: FGF18, SMO [PMID 14734786].
Found in complexes with one another: FGF19, SMO [PMID 14734786].
Found in complexes with one another: FGF2, SMO [PMID 14734786].
Found in complexes with one another: FGF20, SMO [PMID 14734786].
Found in complexes with one another: FGF21, SMO [PMID 14734786].
Found in complexes with one another: FGF22, SMO [PMID 14734786].
Found in complexes with one another: FGF23, SMO [PMID 14734786].
Found in complexes with one another: FGF3, SMO [PMID 14734786].
Found in complexes with one another: FGF4, SMO [PMID 14734786].
Found in complexes with one another: FGF5, SMO [PMID 14734786].
Found in complexes with one another: FGF6, SMO [PMID 14734786].
Found in complexes with one another: FGF7, SMO [PMID 14734786].
Found in complexes with one another: FGF8, SMO [PMID 14734786].
Found in complexes with one another: FGF9, SMO [PMID 14734786].
Found in complexes with one another: FSHB, SMO [PMID 14734786].
Found in complexes with one another: GAL, SMO [PMID 14734786].
Found in complexes with one another: GAST, SMO [PMID 14734786].
Found in complexes with one another: GCG, SMO [PMID 14734786].
Found in complexes with one another: GDF10, SMO [PMID 14734786].
Found in complexes with one another: GDF11, SMO [PMID 14734786].
Found in complexes with one another: GDF2, SMO [PMID 14734786].
Found in complexes with one another: GDF3, SMO [PMID 14734786].
Found in complexes with one another: GDF5, SMO [PMID 14734786].
Found in complexes with one another: GDF6, SMO [PMID 14734786].
Found in complexes with one another: GDF7, SMO [PMID 14734786].
Found in complexes with one another: GDF9, SMO [PMID 14734786].
Found in complexes with one another: GDNF, SMO [PMID 14734786].
Found in complexes with one another: GH1, SMO [PMID 14734786].
Found in complexes with one another: GHRH, SMO [PMID 14734786].
Found in complexes with one another: GIP, SMO [PMID 14734786].
Found in complexes with one another: GNRH1, SMO [PMID 14734786].
Found in complexes with one another: GRP, SMO [PMID 14734786].
Found in complexes with one another: HBEGF, SMO [PMID 14734786].
Found in complexes with one another: HGF, SMO [PMID 14734786].
Found in complexes with one another: IFNA1, SMO [PMID 14734786].
Found in complexes with one another: IFNA10, SMO [PMID 14734786].
Found in complexes with one another: IFNA13, SMO [PMID 14734786].
Found in complexes with one another: IFNA14, SMO [PMID 14734786].
Found in complexes with one another: IFNA16, SMO [PMID 14734786].
Found in complexes with one another: IFNA17, SMO [PMID 14734786].
Found in complexes with one another: IFNA2, SMO [PMID 14734786].
Found in complexes with one another: IFNA21, SMO [PMID 14734786].
Found in complexes with one another: IFNA4, SMO [PMID 14734786].
Found in complexes with one another: IFNA5, SMO [PMID 14734786].
Found in complexes with one another: IFNA6, SMO [PMID 14734786].
Found in complexes with one another: IFNA7, SMO [PMID 14734786].
Found in complexes with one another: IFNA8, SMO [PMID 14734786].
Found in complexes with one another: IFNB1, SMO [PMID 14734786].
Found in complexes with one another: IFNG, SMO [PMID 14734786].
Found in complexes with one another: IFNW1, SMO [PMID 14734786].
Found in complexes with one another: IGF1, SMO [PMID 14734786].
Found in complexes with one another: IGF2, SMO [PMID 14734786].
Found in complexes with one another: IHH, SMO [PMID 14734786].
Found in complexes with one another: IL10, SMO [PMID 14734786].
Found in complexes with one another: IL11, SMO [PMID 14734786].
Found in complexes with one another: IL12A, SMO [PMID 14734786].
Found in complexes with one another: IL12B, SMO [PMID 14734786].
Found in complexes with one another: IL13, SMO [PMID 14734786].
Found in complexes with one another: IL15, SMO [PMID 14734786].
Found in complexes with one another: IL16, SMO [PMID 14734786].
Found in complexes with one another: IL17A, SMO [PMID 14734786].
Found in complexes with one another: IL18, SMO [PMID 14734786].
Found in complexes with one another: IL1A, SMO [PMID 14734786].
Found in complexes with one another: IL1B, SMO [PMID 14734786].
Found in complexes with one another: IL3, SMO [PMID 14734786].
Found in complexes with one another: IL4, SMO [PMID 14734786].
Found in complexes with one another: IL5, SMO [PMID 14734786].
Found in complexes with one another: IL6, SMO [PMID 14734786].
Found in complexes with one another: IL7, SMO [PMID 14734786].
Found in complexes with one another: IL9, SMO [PMID 14734786].
Found in complexes with one another: INHA, SMO [PMID 14734786].
Found in complexes with one another: INHBA, SMO [PMID 14734786].
Found in complexes with one another: INHBB, SMO [PMID 14734786].
Found in complexes with one another: INHBC, SMO [PMID 14734786].
Found in complexes with one another: INHBE, SMO [PMID 14734786].
Found in complexes with one another: INS, SMO [PMID 14734786].
Found in complexes with one another: JAG1, SMO [PMID 14734786].
Found in complexes with one another: JAG2, SMO [PMID 14734786].
Found in complexes with one another: KITLG, SMO [PMID 14734786].
Found in complexes with one another: KNG1, SMO [PMID 14734786].
Found in complexes with one another: LEP, SMO [PMID 14734786].
Found in complexes with one another: LHB, SMO [PMID 14734786].
Found in complexes with one another: LIF, SMO [PMID 14734786].
Found in complexes with one another: LTA, SMO [PMID 14734786].
Found in complexes with one another: MLN, SMO [PMID 14734786].
Found in complexes with one another: MSTN, SMO [PMID 14734786].
Found in complexes with one another: NDP, SMO [PMID 14734786].
Found in complexes with one another: NGF, SMO [PMID 14734786].
Found in complexes with one another: NODAL, SMO [PMID 14734786].
Found in complexes with one another: NPPA, SMO [PMID 14734786].
Found in complexes with one another: NPY, SMO [PMID 14734786].
Found in complexes with one another: NRG1, SMO [PMID 14734786].
Found in complexes with one another: NRG2, SMO [PMID 14734786].
Found in complexes with one another: NRG3, SMO [PMID 14734786].
Found in complexes with one another: NRG4, SMO [PMID 14734786].
Found in complexes with one another: NTF3, SMO [PMID 14734786].
Found in complexes with one another: NTF4, SMO [PMID 14734786].
Found in complexes with one another: OXT, SMO [PMID 14734786].
Found in complexes with one another: PDGFA, SMO [PMID 14734786].
Found in complexes with one another: PDGFB, SMO [PMID 14734786].
Found in complexes with one another: POMC, SMO [PMID 14734786].
Found in complexes with one another: PPY, SMO [PMID 14734786].
Found in complexes with one another: PRL, SMO [PMID 14734786].
Found in complexes with one another: PRLH, SMO [PMID 14734786].
Found in complexes with one another: PYY, SMO [PMID 14734786].
Found in complexes with one another: SCT, SMO [PMID 14734786].
Found in complexes with one another: SHH, SMO [PMID 14734786].
Found in complexes with one another: SMO, SST [PMID 14734786].
Found in complexes with one another: SMO, TAC1 [PMID 14734786].
Found in complexes with one another: SMO, TAC3 [PMID 14734786].
Found in complexes with one another: SMO, TGFA [PMID 14734786].
Found in complexes with one another: SMO, TGFB1 [PMID 14734786].
Found in complexes with one another: SMO, TGFB2 [PMID 14734786].
Found in complexes with one another: SMO, TGFB3 [PMID 14734786].
Found in complexes with one another: SMO, THPO [PMID 14734786].
Found in complexes with one another: SMO, TNF [PMID 14734786].
Found in complexes with one another: SMO, TNFSF10 [PMID 14734786].
Found in complexes with one another: SMO, TRH [PMID 14734786].
Found in complexes with one another: SMO, TSHB [PMID 14734786].
Found in complexes with one another: SMO, TXLNA [PMID 14734786].
Found in complexes with one another: SMO, VEGFA [PMID 14734786].
Found in complexes with one another: SMO, VEGFB [PMID 14734786].
Found in complexes with one another: SMO, VEGFC [PMID 14734786].
Found in complexes with one another: SMO, VEGFD [PMID 14734786].
Found in complexes with one another: SMO, VIP [PMID 14734786].
Found in complexes with one another: SMO, WNT1 [PMID 14734786].
Found in complexes with one another: SMO, WNT10A [PMID 14734786].
Found in complexes with one another: SMO, WNT10B [PMID 14734786].
Found in complexes with one another: SMO, WNT11 [PMID 14734786].
Found in complexes with one another: SMO, WNT16 [PMID 14734786].
Found in complexes with one another: SMO, WNT2 [PMID 14734786].
Found in complexes with one another: SMO, WNT2B [PMID 14734786].
Found in complexes with one another: SMO, WNT3 [PMID 14734786].
Found in complexes with one another: SMO, WNT3A [PMID 14734786].
Found in complexes with one another: SMO, WNT4 [PMID 14734786].
Found in complexes with one another: SMO, WNT5A [PMID 14734786].
Found in complexes with one another: SMO, WNT5B [PMID 14734786].
Found in complexes with one another: SMO, WNT6 [PMID 14734786].
Found in complexes with one another: SMO, WNT7A [PMID 14734786].
Found in complexes with one another: SMO, WNT7B [PMID 14734786].
Found in complexes with one another: SMO, WNT8A [PMID 14734786].
Found in complexes with one another: SMO, WNT8B [PMID 14734786].
Found in complexes with one another: SMO, WNT9A [PMID 14734786].
Found in complexes with one another: SMO, WNT9B [PMID 14734786].